peptidoglycan biosynthesis III (mycobacteria) (PWY-6385)

Organism: Pseudomonas aeruginosa PAO1
Source: PAMDB

Proteins:
UDP-N-acetylglucosamine--N-acetylmuramyl-(pentapeptide) pyrophosphoryl-undecaprenol N-acetylglucosamine transferase (murG, PA4412); UDP-N-acetylglucosamine 1-carboxyvinyltransferase (murA, PA4450); UDP-N-acetylenolpyruvoylglucosamine reductase (murB, PA2977); UDP-N-acetylmuramoyl-tripeptide--D-alanyl-D-alanine ligase (murF, PA4416); UDP-N-acetylmuramate--L-alanine ligase (murC, PA4411); UDP-N-acetylmuramoylalanine--D-glutamate ligase (murD, PA4414); Glutamate racemase (murI, PA4662); UDP-N-acetylmuramoyl-L-alanyl-D-glutamate--2,6-diaminopimelate ligase (murE, PA4417); D-alanine--D-alanine ligase B (ddlB, PA4410); D-alanine--D-alanine ligase A (ddlA, PA4201)

Metabolites:
undecaprenyldiphospho-N-acetyl-(N-acetylglucosaminyl)muramoyl-L-alanyl-gamma-D-glutamyl-meso-2,6-diaminopimeloyl-D-alanyl-D-alanine; di-trans,octa-cis-undecaprenyl+diphosphate; a+peptidoglycan+with+D,D+cross-links++(mycobacteria); H2O; a+peptidoglycan+dimer+(mycobacteria); a+peptidoglycan+with+L,D+cross-links++(mycobacteria); omega,+mono-trans,octa-cis-decaprenyl+diphosphate; D-alanine; meso-diaminopimelate; L-glutamate; D-glutamate; UDP-N-acetylmuramoyl-L-alanyl--D-glutamate; L-alanine; UDP-N-acetylmuramoyl-L-alanine; ATP; D-alanyl-D-alanine; UDP-N-acetylmuramoyl-L-alanyl-gamma-D-glutamyl-meso-2,6-diaminopimelate; ADP; UDP-N-alpha-D-acetylmuramate; NADP+; NADPH; phosphoenolpyruvate; UDP-N-acetyl-alpha-D-glucosamine-enolpyruvate; phosphate; UDP-N-acetyl-alpha-D-glucosamine; H+; decaprenyl-pyrophosphoryl-(N-acetylglucosamine)-N-acetylmuramyl-(pentapeptide); UDP; trans,octacis-decaprenyl+phosphate; UDP-N-acetyl-alpha-D-muramoyl-L-alanyl-gamma-D-glutamyl-meso-2,6-diaminopimeloyl-D-alanyl-D-alanine; decaprenyl-diphospho-N-acetylmuramoyl-pentapeptide; UMP